MNXR155851: Dimethyl sulfone transport via diffusion extracellular to periplasm

Reaction: Dimethyl sulfone [side 1] = Dimethyl sulfone [side 2]
Mass and charge balanced. Transport between compartments.
Compounds:
- Dimethyl sulfone (MNXM1092896; biggM:dmso2)

The same reaction in each source database:
- BiGG DMSO2tex (Dimethyl sulfone transport via diffusion extracellular to periplasm): Dimethyl sulfone [periplasm] = Dimethyl sulfone [extracellular]
- BiGG EX_dmso2_e (Dimethyl sulfone exchange): Dimethyl sulfone [model boundary] = Dimethyl sulfone [extracellular]
